Kinetic measurements of one enzymatic reaction
Mus musculus: enzyme, P22629. Source: Covering a broad dynamic range: information processing at the erythropoietin receptor (PMID 20488988).
  forward direction; tissue BaF3 cell; rate const. 0.0001833 ± 2.5e-06 s^-1

Reaction: SAv-SBP-EpoR_i complex <-> SBP-EpoR + Streptavidin (SABIO-RK)